Text mining of the figure suggests these Homo sapiens genes: TARP, ABI1, SOS1, EPS8, VAV2

Caption: Rac activation, which is required for chlamydia invasion involves two different guanine nucleotide exchange factors that interact directly (Vav2) or indirectly (Sos1/Abi1/Eps8) with the phosphodomain of the TARP protein.
Paper: Chlamydial Entry Involves TARP Binding of Guanine Nucleotide Exchange Factors. B. Josh Lane, et al. PLoS Pathog. 2008 Mar;4(3):e1000014. PMC2279300, F6
Pathway figure: Chlamydial Entry Involves TARP Binding of Guanine Nucleotide Exchange Factors
